A pathway in Homo sapiens.

Steps of the pathway (the order is not curated; it follows the arrows of the diagram):
1. Pyruvate leads to L-Cysteine (catalysed by (CTH, GOT1, MPST))
2. L-Cysteine leads to Taurine (catalysed by CSAD)
3. L-Cysteine leads to Glutathione (catalysed by GCLM)
4. L-Glutamate leads to Glutathione (catalysed by GCLM)
5. S-Adenosylmethionine (SAMe) leads to S-Adenosylhomocysteine (SAH) + Methylated products (catalysed by DNMT1; with DNA, proteins, metabolites)
6. S-Adenosylhomocysteine (SAH) leads to L-Homocysteine (catalysed by AHCY)
7. L-Homocysteine + 5-Methyl-THF leads to L-Methionine + Tetrahydrofolate (THF) (catalysed by MTR)
8. L-Homocysteine leads to L-Cysteine (catalysed by (CBS, CTH))
9. L-Methionine + ATP leads to S-Adenosylmethionine (SAMe) + Phosphate + ADP (catalysed by MAT2B)

Gene products (10): GCLM, CTH, MAT2B, CBS, MTR, AHCY, GOT1, MPST, CSAD, DNMT1

Small molecules: Glutathione (KEGG Compound C00051), 5-Methyl-THF (KEGG Compound C00440), S-Adenosylhomocysteine (SAH) (KEGG Compound C00021), S-Adenosylmethionine (SAMe) (KEGG Compound C00019), ADP (KEGG Compound C00008), L-Cysteine (KEGG Compound C00097), Tetrahydrofolate (THF) (KEGG Compound C00101), L-Methionine (KEGG Compound C00073), L-Glutamate (KEGG Compound C00025), Taurine (KEGG Compound C00245), L-Homocysteine (KEGG Compound C00155), ATP (KEGG Compound C00002), Pyruvate (KEGG Compound C00022), Phosphate (KEGG Compound C00009)

Pathway name: Trans-sulfuration pathway
Homo sapiens pathway, WikiPathways WP2333
Classified as: glutathione metabolic pathway

Trans-sulfuration pathway, the pathway of production of GSH from S-adenosylmethionine (SAMe). Evidences have been showed that this pathway was perturbed in liver toxicity studies.

References:
- Beger RD et al. (2010) Metabolomics approaches for discovering biomarkers of drug-induced hepatotoxicity and nephrotoxicity doi: 10.1016/j.taap.2009.11.019. PMID 19932708